Organism: Homo sapiens
Source: CORUM
Cell line: human SNX expressed in COS7 cells
Purification: coimmunoprecipitation
Reference: PMID 9819414

Subunits (1):
- SNX2 (sorting nexin 2): Sorting nexin-2

Complex: SNX2 homo-oligomer complex
SNX2 (519 aa = splice variant/isoform) is able to oligomerize with itself. The exact number of components is not mentioned in paper.
Functions: epidermal growth factor receptor binding; insulin receptor binding; protein homodimerization activity; platelet-derived growth factor binding; leptin receptor binding
